Reaction: L-Seryl-tRNA(Ser) + UDP-N-acetylmuramoyl-L-alanyl-D-glutamyl-L-ornithyl-D-alanyl-D-alanine <-> tRNA(Ser) + UDP-N-acetylmuramoyl-L-alanyl-D-glutamyl-N6-(L-seryl)-L-ornithyl-D-alanyl-D-alanine (SABIO-RK)
MetaNetX Reaction: MNXR131094

Lactobacillus viridescens: UDP-N-acetylmuramoylpentapeptide-lysine N6-alanyltransferase (EC 2.3.2.10), femX (Q9EY50). Source: Kinetic and mechanistic characterization of recombinant Lactobacillus viridescens FemX (UDP-N-acetylmuramoyl pentapeptide-lysine N6-alanyltransferase) (PMID 12679335).
  - L-Seryl-tRNA(Ser) + UDP-N-acetylmuramoyl-L-alanyl-D-glutamyl-L-ornithyl-D-alanyl-D-alanine => UDP-N-acetylmuramoyl-L-alanyl-D-glutamyl-N6-(L-seryl)-L-ornithyl-D-alanyl-D-alanine + tRNA(Ser); rate law Michaelis-Menten; recombinant; pH 7.5, 25 °C; kcat 0.4 ± 0.03333 s^-1, concentration(UDP-N-acetylmuramoyl-L-alanyl-D-glutamyl-L-ornithyl-D-alanyl-D-alanine) 0.00025 M, concentration(unknown compound) 0.001 to 0.0025 mg/ml, Km(L-Seryl-tRNA(Ser)) 1.2e-05 ± 1.5e-06 M